Relations of Homo sapiens 1,2-diacyl-sn-glycero-3-phosphocholine(1+) in Recon X, through Pathway Commons
Pathway Commons derived these pairs by rule from the database's reactions. Any PMIDs belong to those reactions, and may not test the pair.

1,2-diacyl-sn-glycero-3-phosphocholine(1+) is produced from CDP-choline; S-adenosyl-L-methionine [PMID 9989271, 12431977]; choline; diglyceride; phosphatidyl-L-serine; phosphatidyl-N,N-dimethylethanolamine [PMID 12431977]; phosphatidylethanolamine [PMID 9989271].
1,2-diacyl-sn-glycero-3-phosphocholine(1+) is used to produce cholesteryl ester [PMID 11435418, 11966470]; choline [PMID 8530346, 9395408, 9582313, 11481335]; diglyceride [PMID 14685263]; lysophosphatidylcholine [PMID 1503811, 8300559, 9188469, 9272153, 9417066, 9886417 and 8 more]; phosphatidate(2-) [PMID 8530346, 9395408, 9582313, 11481335]; phosphatidyl-L-serine; sphingomyelin d18:1(1+) [PMID 14685263].
1,2-diacyl-sn-glycero-3-phosphocholine(1+) reacts with 11-cis-retinol [PMID 1503811]; L-serine; N-acylsphingosine [PMID 14685263]; all-trans-retinol [PMID 1503811]; cholesterol [PMID 11435418, 11966470]; retinol [PMID 1503811, 14596594, 15474300].